iAT_PLT_636: Glutamate metabolism
Organism: Homo sapiens
10 reactions and 12 genes.

reaction | equation | compartment | EC | gene rule | PMID
GTHOm: Glutathione oxidoreductase | Oxidized glutathione + H+ + NADPH -> 2 Reduced glutathione + NADP+ | mitochondria | 1.8.1.7 | GSR | -
GTHOr: Glutathione oxidoreductase | Oxidized glutathione + H+ + NADPH -> 2 Reduced glutathione + NADP+ | cytosol | 1.8.1.7 | GSR | -
ALATA_L: L-alanine transaminase | 2-Oxoglutarate + L-Alanine <-> L-Glutamate + Pyruvate | cytosol | 2.6.1.2 | GPT2 or GPT | -
GLUDC: Glutamate Decarboxylase | L-Glutamate + H+ -> 4-Aminobutanoate + CO2 | cytosol | 4.1.1.15 | GAD1 or GAD2 | -
GLNS: Glutamine synthetase | ATP + L-Glutamate + Ammonium -> ADP + L-Glutamine + H+ + Phosphate | cytosol | 6.3.1.2 | GLUL | -
CBPSam: Carbamoyl-phosphate synthase (ammonia) (mitochondria | 2 ATP + Bicarbonate + Ammonium -> 2 ADP + Carbamoyl phosphate + 2 H+ + Phosphate | mitochondria | 6.3.4.16, 6.3.5.5 | CPS1 | -
GLUNm: Glutaminase (mitochondrial) | L-Glutamine + H2O -> L-Glutamate + Ammonium | mitochondria | 6.3.5.2, 4.3.3.6, 6.3.5.5, 1.4.7.1, 6.3.5.4, 3.5.1.2, 6.3.4.2, 1.4.1.13, 3.5.1.38 | GLS or GLS2 | -
GDHm: Glutamate dehydrogenase, mitochondria | L-Glutamate + H2O + NAD+ <-> 2-Oxoglutarate + H+ + NADH + Ammonium | mitochondria | 1.4.1.3, 1.4.1.2, 1.4.1.4 | GLUD1 | -
ABTArm: 4-aminobutyrate transaminase, reversible (mitochondrial) | 4-Aminobutanoate + 2-Oxoglutarate <-> L-Glutamate + Succinic semialdehyde | mitochondria | 2.6.1.19 | ABAT | -
SSALxm: Succinate-semialdehyde:NAD+ oxidoreductase, mitochondria | H2O + NAD+ + Succinic semialdehyde -> 2 H+ + NADH + Succinate | mitochondria | 1.2.1.16, 1.2.1.24 | ALDH5A1 | -